HcpR regulon
Pelobacter propionicus DSM 2379, RegPrecise 3

Biological process: Nitrosative stress response
Effector: Nitric oxide
Regulator family: CRP
Regulator locus tag: Ppro_2600
Regulog: HcpR - Desulfuromonadales
Regulator type: Transcription factor
Regulation mode: activator
Size: 6 genes in 4 operons
Method: comparative genomics reconstruction; positions are relative to the first gene's start codon

Regulated operons:
- ygbA-frdX1. Site: TATTGACCTGGGTCATGT at -39 (score 5.2). Genes: ygbA (Ppro_0306): hypothetical protein involved in nitrosative stress; frdX1 (Ppro_0307): Ferredoxin fused to uncharacterized domain.
- dnrN. Site: CCATGACCTGGGTCAAAT at -132 (score 5.4). Genes: dnrN (Ppro_1206): Nitric oxide-dependent regulator DnrN or NorA.
- nrfH. Site: AATTGATCTAGATCAAAA at -212 (score 5). Genes: nrfH (Ppro_3707): Cytochrome c nitrite reductase, small subunit NrfH.
- nrfH-nrfA. Site: AATTGATTTTGGTCAAGG at -241 (score 4.8). Genes: nrfH (Ppro_1199): Cytochrome c nitrite reductase, small subunit NrfH; nrfA (Ppro_1200): Cytochrome c552 precursor (EC 1.7.2.2).
